iB21_1397: Murein Biosynthesis
Organism: Escherichia coli BL21(DE3)
15 reactions and 10 genes.

- 2 Undecaprenyl-diphospho-N-acetylmuramoyl-(N-acetylglucosamine)-L-ala-D-glu-meso-2,6-diaminopimeloyl-D-ala-D-ala [cytosol] -> 2 H+ [cytosol] + Two linked disacharide pentapeptide murein units (uncrosslinked, middle of chain) [periplasm] + 2 Undecaprenyl diphosphate [cytosol]. Murein polymerizing transglycosylase, encoded by (mrcA and murJ) or (mrcB and murJ) or (murJ and pbpC).
- H2O + Two linked disacharide pentapeptide murein units (uncrosslinked, middle of chain) -> D-Alanyl-D-alanine + Two linked disacharide pentapeptide and tripeptide murein units (uncrosslinked, middle of chain) in the periplasm. Murein L,D-carboxypeptidase (murein5p5p) (periplasm) (EC 3.4.17.13), no gene assigned.
- H2O + Two linked disacharide pentapeptide and tripeptide murein units (uncrosslinked, middle of chain) -> D-Alanine + Two linked disacharide tetrapeptide and tripeptide murein units (uncrosslinked, middle of chain) in the periplasm. Murein D,D-carboxypeptidase (murein5p3p) (periplasm) (EC 3.4.16.4), encoded by dacA or dacB or dacC or dacD.
- H2O + Two linked disacharide tetrapeptide and tripeptide murein units (uncrosslinked, middle of chain) -> D-Alanine + Two linked disacharide tripeptide murein units (uncrosslinked, middle of chain) in the periplasm. Murein L,D-carboxypeptidase (murein4p3p) (periplasm) (EC 3.4.17.13), no gene assigned.
- Two linked disacharide pentapeptide murein units (uncrosslinked, middle of chain) -> D-Alanine + Two disacharide linked murein units, pentapeptide crosslinked tetrapeptide (A2pm->D-ala) (middle of chain) in the periplasm. Murein crosslinking transpeptidase 1A:(A2pm->D-ala) (periplasm), encoded by ftsI or mrdA or mrcB or mrcA.
- H2O + Two disacharide linked murein units, pentapeptide crosslinked tetrapeptide (A2pm->D-ala) (middle of chain) -> D-Alanine + Two disacharide linked murein units, tetrapeptide corsslinked tetrapeptide (A2pm->D-ala) (middle of chain) in the periplasm. Murein D,D-carboxypeptidase (murein5px4p) (periplasm) (EC 3.4.16.4), encoded by dacA or dacB or dacC or dacD.
- H2O + Two disacharide linked murein units, pentapeptide crosslinked tetrapeptide (A2pm->D-ala) (middle of chain) -> D-Alanyl-D-alanine + Two disacharide linked murein units, tripeptide crosslinked tetrapeptide (A2pm->D-ala) (middle of chain) in the periplasm. Murein L,D-carboxypeptidase (murein5px4p) (periplasm) (EC 3.4.17.13), no gene assigned.
- Two linked disacharide pentapeptide murein units (uncrosslinked, middle of chain) -> D-Alanyl-D-alanine + Two disacharide linked murein units, pentapeptide corsslinked tripeptide (A2pm->A2pm) (middle of chain) in the periplasm. Murein crosslinking transpeptidase 1B:(A2pm->A2pm) (periplasm), encoded by mrcB or mrcA.
- H2O + Two disacharide linked murein units, pentapeptide corsslinked tripeptide (A2pm->A2pm) (middle of chain) -> D-Alanyl-D-alanine + Two disacharide linked murein units, tripeptide crosslinked tripeptide (A2pm->A2pm) (middle of chain) in the periplasm. Murein L,D-carboxypeptidase (murein5px3p) (periplasm) (EC 3.4.17.13), no gene assigned.
- H2O + Two linked disacharide pentapeptide murein units (uncrosslinked, middle of chain) -> D-Alanine + Two linked disacharide pentapeptide and tetrapeptide murein units (uncrosslinked, middle of chain) in the periplasm. Murein D,D-carboxypeptidase (murein5p5p) (periplasm) (EC 3.4.16.4), encoded by dacA or dacB or dacC or dacD.
- H2O + Two linked disacharide pentapeptide and tetrapeptide murein units (uncrosslinked, middle of chain) -> D-Alanine + Two linked disacharide tetrapeptide murein units (uncrosslinked, middle of chain) in the periplasm. Murein D,D-carboxypeptidase (murein5p4p) (periplasm) (EC 3.4.16.4), encoded by dacA or dacB or dacC or dacD.
- H2O + Two linked disacharide tetrapeptide murein units (uncrosslinked, middle of chain) -> D-Alanine + Two linked disacharide tetrapeptide and tripeptide murein units (uncrosslinked, middle of chain) in the periplasm. Murein L,D-carboxypeptidase (murein4p4p) (periplasm) (EC 3.4.17.13), no gene assigned.
- Two linked disacharide pentapeptide murein units (uncrosslinked, middle of chain) [periplasm] + Undecaprenyl-diphospho-N-acetylmuramoyl-(N-acetylglucosamine)-L-ala-D-glu-meso-2,6-diaminopimeloyl-D-ala-D-ala [cytosol] -> H+ [cytosol] + Three linked disacharide pentapeptide murein units (uncrosslinked, middle of chain) [periplasm] + Undecaprenyl diphosphate [cytosol]. Murein polymerizing transglycosylase 2 (three linked units), encoded by (mrcA and murJ) or (mrcB and murJ) or (murJ and pbpC).
- Three linked disacharide pentapeptide murein units (uncrosslinked, middle of chain) -> 2 D-Alanine + Three disacharide linked murein units (pentapeptide crosslinked tetrapeptide (A2pm->D-ala) tetrapeptide corsslinked tetrapeptide (A2pm->D-ala)) (middle of chain) in the periplasm. Murein crosslinking transpeptidase 1A:(A2pm->D-ala) (periplasm), encoded by ftsI or mrdA or mrcA or mrcB.
- H2O + Three disacharide linked murein units (pentapeptide crosslinked tetrapeptide (A2pm->D-ala) tetrapeptide corsslinked tetrapeptide (A2pm->D-ala)) (middle of chain) -> D-Alanine + Three disacharide linked murein units (tetrapeptide crosslinked tetrapeptide (A2pm->D-ala) & tetrapeptide corsslinked tetrapeptide (A2pm->D-ala)) (middle of chain) in the periplasm. Murein D,D-carboxypeptidase (murein5px4px4p) (periplasm) (EC 3.4.16.4), encoded by dacA or dacB or dacC or dacD.